A KEGG ortholog group

Pathways:
Motor proteins (map04814)
Amyotrophic lateral sclerosis (map05014)
Huntington disease (map05016)
Pathways of neurodegeneration - multiple diseases (map05022)

Diseases:
Primary ciliary dyskinesia (H00564)

Functional classification:
KEGG Orthology (KO) > Brite Hierarchies > Protein families: signaling and cellular processes > Cilium and associated proteins
KEGG Orthology (KO) > Brite Hierarchies > Protein families: signaling and cellular processes > Cytoskeleton proteins
Cilium and associated proteins > Motile cilia and associated proteins > Dynein arm
Cytoskeleton proteins > Eukaryotic cytoskeleton proteins > Microtubules > Tubulin-binding proteins > Dyneins

Name of this ortholog: dynein axonemal light chain 1
KEGG ortholog K10411
Symbol: DNAL1

Genes in model organisms:
Homo sapiens (human): DNAL1
Mus musculus (house mouse): Dnal1
Drosophila melanogaster (fruit fly): CG10839, ODA-Dnal1
Rattus norvegicus (rat): Dnal1
Danio rerio (zebrafish): dnal1

References:
Mazor M et al. Primary ciliary dyskinesia caused by homozygous mutation in DNAL1, encoding dynein light chain 1. Am J Hum Genet 88:599-607 (2011) PMID:21496787
